2,3-bis-O-sesterterpanyl-sn-glycerol 1-phosphate (cpd47642) in ModelSEED biochemistry

formula C53H107O6P, charge -2, mass 871.398; SMILES CC(C)CCC[C@@H](C)CCC[C@@H](C)CCC[C@@H](C)CCC[C@@H](C)CCOC[C@@H](COP(=O)([O-])[O-])OCC[C@H](C)CCC[C@H](C)CCC[C@H](C)CCC[C@H](C)CCCC(C)C; InChIKey NCWKDDSEYMHPKD-KOEZCJKNSA-L

MetaCyc CPD-25555

Consumed in:
- CTP + H+ + 2,3-bis-O-sesterterpanyl-sn-glycerol 1-phosphate <=> PPi + CDP-2,3-bis-O-sesterterpanyl-sn-glycerol (rxn57548)
- 20 Oxidized-ferredoxins + 2,3-bis-O-sesterterpanyl-sn-glycerol 1-phosphate <=> 20 H+ + 20 Reduced-ferredoxins + 2,3-bis-O-geranylfarnesyl-sn-glycerol 1-phosphate (rxn60350)